EC 3.4.21.89: Signal peptidase I (BRENDA) (part 7 of 8)
Reaction: Cleavage of hydrophobic, N-terminal signal or leader sequences

pH optimum:
- 5.6; Escherichia coli [Tschantz 1995]
- pI: 6.9; Escherichia coli [Tschantz 1994, Wolfe 1983]
- 10; Pseudomonas aeruginosa [Engel 1998]
- 10 (Phe-Ser-Ala-Ser-Ala-Leu-Ala-Lys-Ile); Escherichia coli [Kim 1995]
- 6-6.5; Arabidopsis thaliana [Midorikawa 2014]
- 7.4 (assay at); Yersinia pestis [Steed 2015]
- 7.9; Staphylococcus aureus [Rao 2009]
- 8 (assay at); Staphylococcus epidermidis [Bockstael 2009a, Bockstael 2009b]
- 8-9; Escherichia coli [Wolfe 1983]
- 8.5-9 (maximal processing rates at pH 8.5 and above, 90% activity at neutral pH); Escherichia coli [Gallagher 2001]

pH range:
- pH-rate profile reveals apparent pKa values of 6.6 and 8.7; Staphylococcus aureus [Rao 2009]
- 4-11 (activity increases from pH 4.0-9.0, 85% of maximal activity at pH 11.0, no activity above pH 12.0); Pseudomonas aeruginosa [Engel 1998]
- 4.5-9 (20% of maximal activity at pH 4.5, half-maximal activity at pH 6.5, 90% of maximal activity at pH 7.0); Escherichia coli [Gallagher 2001]
- 5-12 (activity range, inactive at or below pH 4.0 and at or above pH 13.0, profile, overview); Staphylococcus aureus [Rao 2009]
- 7.7-10 (7.7: 57% of activity maximum, 10: maximum activity); Escherichia coli [Kim 1995]

Temperature optimum:
- 22 °C (assay at room temperature); Yersinia pestis [Steed 2015]
- 30-40 °C; Methanococcus voltae [Ng 2003]
- 37 °C; Escherichia coli [Tschantz 1994]
- 37 °C (assay at); Staphylococcus aureus, Staphylococcus epidermidis [Rao 2009, Bockstael 2009a, Bockstael 2009b]
- 45 °C; Pseudomonas aeruginosa [Engel 1998]

Temperature range:
- 10-40 °C (signal peptidase I); Escherichia coli [Suciu 1997]

pI:
- 10.02 (calculated from sequence); Plasmodium knowlesi [Sharma 2005]
- 8.7 (isoelectric focusing); Pseudomonas aeruginosa [Engel 1998]
- 9.72 (calculated from sequence); Plasmodium yoelii [Sharma 2005]
- 9.77 (calculated from sequence); Plasmodium falciparum [Sharma 2005]

pH stability:
- 11 (inactivated nearly completely at above pH 11.0); Escherichia coli [Kim 1995]
- 5.5-10.5 (37°C, 30 min, more than 70% of the activity is retained); Escherichia coli [Kim 1995]

Thermal stability:
- 37 °C (incubation at 37°C results in self-cleavage and appearance of 2 products with molecular masses of 19 kDa and 8 kDa, signal peptidase I basically loses its activity after self-cleavage); Streptococcus pneumoniae [Peng 2001]
- 40 °C (1 h, pH 7, stable below); Escherichia coli [Kim 1995]
- 40 °C (after 40°c there is a marked decrease in the rate that is due to the denaturationof Spase I); Escherichia coli [Suciu 1997]
- 50 °C (1 h, pH 7, complete inactivation); Escherichia coli [Kim 1995]
- 60-80 °C (90% of the enzyme activity is abolished by incubation at 60°C for 40 min or 80°C for 1 min); Pseudomonas aeruginosa [Engel 1998]

Stability:
- Inter-autocatalytic degradation at 4°C and 37°C; Escherichia coli [Talarico 1991]
- Stable at low ionic strength in solutions of nonionic detergents at low temperature; Escherichia coli [Wolfe 1983]

Storage:
- -20°C, 10 mM sodium phosphate, 10% glycerol, 0.05% Emulphogen BC-720 (Sigma) and 1 mM beta-mercaptoethanol, pH 7.2, stable for more than 6 months; Escherichia coli [Novak 1988]
- -20°C, stable for months; Phormidium laminosum [Packer 1995]

Crystal structure:
- cubic crystalsdifferent variants, Lbpro-C51A, space group P4(1)32, unit cell a : 275.5 A, sLbpro-C51A-C133S, space group P2(1), a : 46.0, b : 110.8, c : 57.0; Foot-and-mouth disease virus [Guarne 2000]
- dynamic conformational changes of soluble, catalytically active variant DELTA2-75; Escherichia coli [Bhanu 2014]
- mutant delta2-75 in complex with beta-lactam inhibitor (5S,6S) penem, crystals belong to orthorhombic space group P2(1)2(1)2 with unit cell dimensions a : 110.7 A, b : 113.2 A, c : 99.2 A, crystal structure of apoenzyme in absence of substrate or inhibitor solved by molecular replacement, space group P4(1)2(1)2, unit cell dimensions a : b : 112.4 A, c : 198.7 A; Escherichia coli [Paetzel 1998]
- presence of Triton X-100 is required to obtain crystals sufficiently large for X-ray analysis; Escherichia coli [Paetzel 1995]
- soluble catalytic domain of SSPase I in ternary complex with inhibitors arylomycin A2 and BAL0019193, sitting drop vapor diffusion method at 18°C, mixing of 0.002 ml of protein solution and of reservoir solution, containing 0.2 M ammonium formate, 25% PEG 2000, 0.1 M sodium cacodylate pH 6.5, and 5% tertiary-amyl alcohol, equilibration over 1 ml reservoir solution, X-ray diffraction structure determination and analysis at 2.0 A resolution, molecular replacement; Escherichia coli [Luo 2009]
- to 2.05 A resolution, monoclinic space group P21; Staphylococcus aureus [Ting 2015]

Cloning:
- 19 kDa subunit encoded by SEC11 gene; Saccharomyces cerevisiae [Dalbey 1992, Dalbey 1997]
- cloned and overexpressed in Escherichia coli BL21(DE3)/pLysS with pKJ341 and in Escherichia coli BL21(DE3) harboring pSJS1240; Methanococcus voltae [Ng 2003]
- cloning of the WT and P2 domain of SipS, MBP-SipS fusion protein expressed in Escherichia coli; Bacillus subtilis [Carlos 2000]
- doubly 13C, 15N- and singly 15N-isotopically labeled C-terminal SPase I DELTA2-75 expressed in Escherichia coli BL21(DE3) cells; Escherichia coli [Musial-Siwek 2008b]
- expressed in Escherichia coli BL21 (DE3) cells transfected with the pET23b-coding SPase I plasmid; Escherichia coli [Musial-Siwek 2008a]
- expression in Escherichia coli; Staphylococcus aureus [Ting 2015]
- expression of a soluble form of signal peptidase, which lacks the two transmembrane domains, SPase I DELTA2-75; Escherichia coli [De Bona 2011]
- expression of His-tagged wild-type and mutant SpsBs in Escherichia coli strain BL21(DE3); Staphylococcus aureus [Rao 2009]
- expression of mutant enzymes; Escherichia coli [Kim 2004]
- expression of wild-type and mutant enzymes in Escherichia coli; Thermococcus kodakarensis [Matsumi 2006]
- expression vector pET16b-spi directs synthesis of full length SPase I, transformed into Escherichia coli BL21(DE3)pLysS and overexpressed; Streptococcus pneumoniae [Zheng 2002]
- for purification purposes, tagged versions of the protein products of type I signal peptidase Sec11a and SEc11b are expressed in transformed Haloferax volcanii, with Sec11a or Sec11b being fused to a cellulose-binding domain capable of interaction with cellulose in hypersaline surroundings; Haloferax volcanii [Fine 2006]
- gene lepB, recombinant expression of His-tagged enzyme in Escherichia coli strain BL21(DE3); Yersinia pestis [Steed 2015]
- gene sipM, library construction, DNA and amino acid sequence determination and analysis, bicistronic operon, genetic organization and transcription analysis, overview, functional heterologous overexpression by Bacillus megaterium protoplast transformation with glucanase used as an extracellular reporter; Priestia megaterium [Nahrstedt 2004]
- gene SppA similar to Escherichia coli signal peptide peptidase A; Bacillus subtilis [Bolhuis 1999]
- genes sip2 and sip3, expression of His-tagged isozymes Sip2 and Sip3 in Escherichia coli strain BL21(DE3); Staphylococcus epidermidis [Bockstael 2009b]
- isoenzyme protease IV overexpressed in Escherichia coli, gene sppA; Escherichia coli [Ichihara 1986]
- lepB gene cloned and sequenced; Escherichia coli [Dalbey 1997]
- lepB gene PCR amplified; Escherichia coli [Stein 2000]
- methods for the identification of the leader peptidase gene and genetic manipulations to determine the role of leader peptidase in cell growth; Escherichia coli [Date 1983]
- overexpression in Escherichia coli; Methanococcus voltae [Bardy 2005]
- plasmid pMC-Spase encoding signal peptidase transformed and amplified in Escherichia coli TB1; Escherichia coli [Kaderbhai 2008]
- Sec11 gene product identified as 18 kDa subunit, cloning of the gene encoding imp1p; Saccharomyces cerevisiae [Dalbey 1997]
- sip(ba) gene cloned and expressed in Escherichia coli, complementation of LepBts mutant; Bacillus amyloliquefaciens [Chu 2002]
- SPase I isozymes, expression of His-tagged Sip2 and Sip3 in Escherichia coli strain BL21(DE3), subcloning in strain TG1; Staphylococcus epidermidis [Bockstael 2009a]
- the type I signal peptidase is an intron-less and single-copy gene; Plasmodium falciparum [Sharma 2005]

Purification:
- by centrifugation, gel filtration and on Ni-agarose resin; Escherichia coli [Musial-Siwek 2008a]
- by sonication, centrifugation and gel filtration; Escherichia coli [Kaderbhai 2008]
- doubly 13C, 15N- and singly 15N-isotopically labeled C-terminal SPase I DELTA2-75; Escherichia coli [Musial-Siwek 2008b]
- for purification purposes, tagged versions of the protein products of type I signal peptidase Sec11a and SEc11b are expressed in transformed Haloferax volcanii, with Sec11a or Sec11b being fused to a cellulose-binding domain capable of interaction with cellulose in hypersaline surroundings; Haloferax volcanii [Fine 2006]
- isoenzyme protease IV; Escherichia coli [Novak 1988]
- Lbpro-C51A, Lbpro-C51A-C-133S, and sLbpro-C51A-C133S; Foot-and-mouth disease virus [Guarne 2000]
- Lep and mutant delta2-75; Escherichia coli [Carlos 2000]
- MBP-SipS fusion protein, SipS, SipS-P2; Bacillus subtilis [Carlos 2000]
- partially; Saccharomyces cerevisiae [Dalbey 1997]
- recombimant His-tagged wild-type and mutant SpsBs from Escherichia coli strain BL21(DE3) by ultracentrifugation and nickel affinity chromatography; Staphylococcus aureus [Rao 2009]
- recombinant His-tagged enzyme from Escherichia coli strain BL21(DE3) by nickel affinity chromatography; Yersinia pestis [Steed 2015]
- recombinant His-tagged Sip2 and Sip3 from Escherichia coli strain BL21(DE3) by nickel affinity chromatography; Staphylococcus epidermidis [Bockstael 2009a, Bockstael 2009b]
- recombinant protein; Escherichia coli, Streptococcus pneumoniae, Methanococcus voltae [Stein 2000, Zheng 2002, Peng 2001, Ng 2003]
- wild-type and mutant enzymes; Thermococcus kodakarensis [Matsumi 2006]

Renaturation:
- even after boiling in SDS, by dilution in Triton X-100; Escherichia coli [Wolfe 1983]

Application:
- analysis (development of a fluorescence resonance energy transfer-based assay method as a rapid and reliable tool in future research for the identification and validation of potential SPase I inhibitors); Staphylococcus epidermidis [Bockstael 2009a]
- drug development (SPase I is a target for development of inhibitors as antibiotics); Escherichia coli [Luo 2009]
- drug development (SPase I serves as a potentially interesting target for the development of antibacterials with another mode of action); Staphylococcus epidermidis [Bockstael 2009a]
- drug development (bacterial signal peptidase I (SPase) is a target for development of beta-lactam anti-bacterial inhibitors); Staphylococcus epidermidis, Yersinia pestis, Escherichia coli [Yeh 2018]
- drug development (bacterial signal peptidase I (SPase) represents an attractive target in that SPase inhibitors exhibit broad-spectrum antibiotic activity, but even at sub-MIC doses also impair the secretion of essential virulence factors); Streptococcus pneumoniae, Streptococcus agalactiae, Corynebacterium diphtheriae, Listeria monocytogenes, Actinomyces sp., Enterococcus sp., Escherichia coli, Streptococcus gallolyticus, Pseudomonas aeruginosa, Staphylococcus aureus, Staphylococcus epidermidis, Bacillus cereus, Lacticaseibacillus rhamnosus, Streptococcus pyogenes, Bacillus anthracis, Clostridioides difficile, Enterococcus faecalis [Walsh 2016]
- drug development (bacterial type I signal peptidase is a potential target for the development of antibacterial agents); Staphylococcus aureus [Buzder-Lantos 2009]
- drug development (in the search for antibacterial therapies, the type I signal peptidase serves as a potential target for development of antibacterials with another mode of action. SPase I is also is a feasible target for biofilm-associated infections); Staphylococcus epidermidis [Bockstael 2009b]
- drug development (type I signal peptidase is a potential target for the development of novel antibacterial agents); Staphylococcus aureus [Buzder-Lantos 2009]
- medicine (developing of medication designed to arrest tissue damage during Pseudomonas infection, opportunistic pathogen causes morbidity and mortality in patients with burns, cystic fibrosis, pneumonia, urinary tract infections, skin infections, cancer, acquired immunodeficiency syndrome, and ocular disease); Pseudomonas aeruginosa [Engel 1998]
- medicine (inhibition of enzyme by arylomycin A-C16 results in an insufficient flux of proteins through the secretion pathway leading to mislocalization of proteins. Inhibition results in synergistic sensitivity of cells when combined with an aminoglycoside. Antibiotics tetracycline, erythromycin, and vancomycin each interact additively with arylomycin A-C16, while rifampin and trimethoprim show pronounced antagonism); Staphylococcus aureus [Smith 2012]
- medicine (inhibition of enzyme by arylomycin A-C16 results in an insufficient flux of proteins through the secretion pathway leading to mislocalization of proteins. Inhibition results in synergistic sensitivity of cells when combined with an aminoglycoside. No significant interactions are observed between arylomycin A-C16 and erythromycin, polymyxin B, trimethoprim, or ciprofloxacin. Arylomycin A-C16 shows mild synergism with cephalexin, pronounced synergism with rifampin and gentamicin, and antagonism with the translational inhibitor tetracycline); Escherichia coli [Smith 2012]
- pharmacology (enzyme is essential for bacterial cell viability, potential molecular target for development of novel antibacterial agents); Escherichia coli [Geukens 2004]
- pharmacology (possible targets for the design of novel antibiotics); Escherichia coli, Bacillus subtilis [Carlos 2000]
- pharmacology (signal peptidase structure will be useful in the design of new and improved inhibitors which may be of pharmaceutical importance); Staphylococcus aureus, Escherichia coli [Dalbey 1997]
- pharmacology (the gram positive pathogen plays a significant role in infectious disease, including life threatening methicillin-resistant MRSA infections, the ability to screen for inhibitors of SpsB will represent a significant advance for discovery of antibacterial agents); Staphylococcus aureus [Bruton 2003]

Names used:
- bacterial type I signal peptidase; Staphylococcus aureus [Buzder-Lantos 2009]
- big signal peptidase; Plasmodium falciparum [Sharma 2005]
- canine signal peptidase complex; Canis lupus familiaris [Dalbey 1997]
- chloroplast processing peptidase; Arabidopsis thaliana [Endow 2015]
- hen oviduct signal peptidase; Gallus gallus [Cioffi 1989]
- HOSP; Gallus gallus [Cioffi 1989]
- imp1p; Saccharomyces cerevisiae [Dalbey 1997]
- LEP; Escherichia coli [Carlos 2000]
- LepB; Mycobacterium tuberculosis, Pseudomonas aeruginosa, Yersinia pestis, Escherichia coli, Listeria monocytogenes, Bacillus cereus, Lacticaseibacillus rhamnosus, Streptococcus pyogenes, Bacillus anthracis, Clostridioides difficile, Enterococcus faecalis [Ollinger 2012, Waite 2012, Steed 2015, Zalucki 2017, Musik 2019, Walsh 2016]
- PA1303; Pseudomonas aeruginosa [Waite 2012]
- Pcp1; Saccharomyces cerevisiae [Michaelis 2005]
- plastidic SPase I; Arabidopsis thaliana [Inoue 2005]
- plastidic SPase I 1; Arabidopsis thaliana [Endow 2015]
- plastidic type I signal peptidase 1; Arabidopsis thaliana [Shipman 2009, Shipman-Roston 2010]
- Plsp1; Arabidopsis thaliana [Inoue 2005, Shipman 2009, Shipman-Roston 2010, Endow 2015]
- protease IV; Escherichia coli, Pseudomonas aeruginosa [Novak 1988, Ichihara 1986, Engel 1998]
- Rv2903c; Mycobacterium tuberculosis [Ollinger 2012]
- SEC11; Saccharomyces cerevisiae [Zalucki 2017]
- secretory protein 11; Saccharomyces cerevisiae [Zalucki 2017]
- Signal peptidase; Canis lupus familiaris, Escherichia coli, Homo sapiens [Nilsson 2002, Karla 2005, Pene 2009]
- signal peptidase I; Escherichia coli [Gallagher 2001, Musial-Siwek 2008b, Kaderbhai 2008]
- signal peptidase I-3; Arabidopsis thaliana [Endow 2015]
- Signal peptidase IB; Staphylococcus aureus, Staphylococcus epidermidis [Walsh 2016]
- signal peptidase type I; Leishmania major [Taheri 2010]
- Signal peptide peptidase; Homo sapiens [Pene 2009]
- Sip1; Staphylococcus epidermidis [Bockstael 2009a]
- Sip2; Staphylococcus epidermidis [Bockstael 2009a, Bockstael 2009b]
- Sip3; Staphylococcus epidermidis [Bockstael 2009a, Bockstael 2009b]
- SipP (pTA1015) (plasmid-encodes type I signal peptidase); Bacillus subtilis [Carlos 2000]
- SipP (pTA1040) (plasmid-encodes type I signal peptidase); Bacillus subtilis [Carlos 2000]
- SipS; Bacillus amyloliquefaciens, Canis lupus familiaris, Bacillus subtilis [Chu 2002, Dalbey 1997, Zalucki 2017]
- SipS (chromsomal type I signal peptidase); Bacillus subtilis [Carlos 2000]
- SipT; Bacillus amyloliquefaciens [Chu 2002]
- SipT (chromsomal type I signal peptidase); Bacillus subtilis [Carlos 2000]
- SipU; Canis lupus familiaris [Dalbey 1997]
- SipU (chromsomal type I signal peptidase); Bacillus subtilis [Carlos 2000]
- SipV; Bacillus amyloliquefaciens [Chu 2002]
- SipV (chromsomal type I signal peptidase); Bacillus subtilis [Carlos 2000]
- SipW (chromsomal type I signal peptidase); Bacillus subtilis [Carlos 2000]
- SipX; Listeria monocytogenes [Bonnemain 2004, Renier 2015]
- SipY; Streptomyces lividans, Listeria monocytogenes [Geukens 2004, Bonnemain 2004, Renier 2015]
- SipZ; Listeria monocytogenes [Bonnemain 2004, Renier 2015]
- SP; Homo sapiens [Pene 2009]
- SP I; Methanococcus voltae, Sulfurisphaera tokodaii, Escherichia coli, Bacillus subtilis, Saccharomyces cerevisiae [Zalucki 2017]
- SP-I; Mus musculus [Byun 2010]
- SPase; Escherichia coli, Priestia megaterium, Staphylococcus aureus, Staphylococcus epidermidis, Yersinia pestis, Streptococcus pneumoniae, Streptococcus agalactiae, Corynebacterium diphtheriae, Listeria monocytogenes, Actinomyces sp., Enterococcus sp., Streptococcus gallolyticus, Pseudomonas aeruginosa, Bacillus cereus, Lacticaseibacillus rhamnosus, Streptococcus pyogenes, Bacillus anthracis, Clostridioides difficile, Enterococcus faecalis, Streptococcus sanguinis [Paetzel 1998, Paetzel 1999, Karla 2005, Nahrstedt 2004, Kaderbhai 2008, Rao 2009, Powers 2011, Yeh 2018, Steed 2015, Walsh 2016, Aynapudi 2017]
- Spase I; Escherichia coli, Streptococcus pneumoniae, Legionella pneumophila, Listeria monocytogenes, Staphylococcus aureus, Leishmania major, Staphylococcus epidermidis [Suciu 1997, Kulanthaivel 2004, Lammertyn 2004, Bonnemain 2004, Musial-Siwek 2008a, Buzder-Lantos 2009, Musial-Siwek 2008b, Luo 2009, Taheri 2010, Bockstael 2009a, Bockstael 2009b, De Bona 2011, Musik 2019, Hazenbos 2017]
- SPase I 1; Arabidopsis thaliana [Endow 2015]
- SPase IB; Staphylococcus aureus, Staphylococcus epidermidis [Walsh 2016]
- SPaseI; Streptococcus pneumoniae [Zheng 2002]
- SPC; Canis lupus familiaris [Dalbey 1997]
- Spc1; Locusta migratoria manilensis [Zhang 2014]
- SPI; Porphyromonas gingivalis [Bochtler 2018]
- SPP; Homo sapiens [Pene 2009]
- SpsB; Staphylococcus aureus, Staphylococcus epidermidis [Bruton 2003, Sharkov 2002, Dalbey 1997, Buzder-Lantos 2009, Rao 2009, Crauste 2011, Walsh 2016, Hazenbos 2017]
- thylakoidal processing peptidase; Arabidopsis thaliana [Midorikawa 2014]
- TPP; Arabidopsis thaliana [Midorikawa 2014]
- type I signal (leader) peptidase; Escherichia coli [Paetzel 1998]
- type I signal peptidase; Bacillus amyloliquefaciens, Rattus norvegicus, Saccharomyces cerevisiae, Bradyrhizobium japonicum, Pseudomonas fluorescens, Canis lupus familiaris, Mycobacterium tuberculosis, Methanocaldococcus jannaschii, Phormidium laminosum, Rana sp., Priestia megaterium, Escherichia coli, Staphylococcus aureus, Staphylococcus epidermidis RP62A, Staphylococcus epidermidis, Yersinia pestis, Streptococcus pneumoniae, Streptococcus agalactiae, Corynebacterium diphtheriae, Listeria monocytogenes, Actinomyces sp., Enterococcus sp., Streptococcus gallolyticus, Pseudomonas aeruginosa, Bacillus cereus, Lacticaseibacillus rhamnosus, Streptococcus pyogenes, Bacillus anthracis, Clostridioides difficile, Enterococcus faecalis, Streptococcus sanguinis [Chu 2002, Dalbey 1997, Nahrstedt 2004, Musial-Siwek 2008a, Buzder-Lantos 2009, Luo 2009, Harris 2009, Rao 2009, Bockstael 2009a, Bockstael 2009b, Yeh 2018, Steed 2015, Walsh 2016, Hazenbos 2017, Aynapudi 2017]
- type I signal peptidase 1; Arabidopsis thaliana [Endow 2015]
- type I signal peptidase Sec11a; Haloferax volcanii [Fine 2006]
- type I signal peptidase Sec11b; Haloferax volcanii [Fine 2006]

References:
[Packer 1995] Packer, J.C.L.; Andre, D.; Howe, C.J. Cloning and sequence analysis of a signal peptidase I from the thermophilic cyanobacterium Phormidium laminosum (1995), Plant Mol. Biol., 27, 199-204.
[Tschantz 1994] Tschantz, W.R.; Dalbey, R.E. Bacterial leader peptidase 1 (1994), Methods Enzymol., 244, 285-301.
[Wolfe 1983] Wolfe, P.B.; Zwizinski, C.; Wickner, W. Purification and characterization of leader peptidase from Escherichia coli (1983), Methods Enzymol., 97, 40-46.
[Date 1983] Date, T.; Silver, P.; Wickner, W. Molecular genetics of Escherichia coli leader peptidase (1983), Methods Enzymol., 97, 46-57.
[Dalbey 1992] Dalbey, R.E.; von Heijne, G. Signal peptidases in prokaryotes and eukaryotes--a new protease family [published erratum appears in Trends Biochem Sci 1993 Jan;18(1):25] (1992), Trends Biochem. Sci., 17, 474-478.
[Tschantz 1995] Tschantz, W.R.; Paetzel, M.; Cao, G.; Suciu, D.; Inouye, M.; Dalbey, R.E. Characterization of a soluble, catalytically active form of Escherichia coli leader peptidase: requirement of detergent or phospholipid for optimal activity (1995), Biochemistry, 34, 3935-3941.
[Kim 1995] Kim, Y.T.; Muramatsu, T.; Takahashi, K. Leader peptidase from Escherichia coli: overexpression, characterization, and inactivation by modification of tryptophan residues 300 and 310 with N-bromosuccinimide (1995), J. Biochem., 117, 535-544.
[Paetzel 1995] Paetzel, M.; Chernaia, M.; Strynadka, N.; Tschantz, W.; Cao, G.; Dalbey, R.E.; James, M.N.G. Crystallization of a soluble, catalytically active form of Escherichia coli leader peptidase (1995), Proteins Struct. Funct. Genet., 23, 122-125.
[Talarico 1991] Talarico, T.L.; Dev, I.K.; Bassford, P.J.; Ray, R.H. Inter-molecular degradation of signal peptidase I in vitro (1991), Biochem. Biophys. Res. Commun., 181, 650-656.
[Novak 1988] Novak, P.; Dev, I.K. Degradation of a signal peptide by protease IV and oligopeptidase A (1988), J. Bacteriol., 170, 5067-5075.
[Guarne 2000] Guarne, A.; Hampoelz, B.; Glaser, W.; Carpena, X.; Torma, J.; Fita, I.; Skern, T. Structural and biochemical features distinguish the foot-and-mouth disease virus leader proteinase from other papain-like enzymes (2000), J. Mol. Biol., 302, 1227-1240.
[Geukens 2004] Geukens, N.; Frederix, F.; Reekmans, G.; Lammertyn, E.; Van Mellaert, L.; Dehaen, W.; Maes, G.; Anne, J. Analysis of type I signal peptidase affinity and specificity for preprotein substrates (2004), Biochem. Biophys. Res. Commun., 314, 459-467.
[Stein 2000] Stein, R.L.; Barbosa, M.D.F.S.; Bruckner, R. Kinetic and mechanistic studies of signal peptidase I from Escherichia coli (2000), Biochemistry, 39, 7973-7983.
[Gallagher 2001] Gallagher, J.; Kaderbhai, N.N.; Kaderbhai, M.A. Kinetic constants of signal peptidase I using cytochrome b5 as a precursor substrate (2001), Biochim. Biophys. Acta, 1550, 1-5.
[Zheng 2002] Zheng, F.; Angleton, E.L.; Lu, J.; Peng, S.B. In vitro and in vivo self-cleavage of Streptococcus pneumoniae signal peptidase I (2002), Eur. J. Biochem., 269, 3969-3977.
[Chu 2002] Chu, H.H.; Hoang, V.; Kreutzmann, P.; Hofemeister, B.; Melzer, M.; Hofemeister, J. Identification and properties of type I-signal peptidases of Bacillus amyloliquefaciens (2002), Eur. J. Biochem., 269, 458-469.
[Bruton 2003] Bruton, G.; Huxley, A.; O'Hanlon, P.; Orlek, B.; Eggleston, D.; Humphries, J.; Readshaw, S.; West, A.; Ashman, S.; Brown, M.; Moore, K.; Pope, A.; O'Dwyer, K.; Wang, L. Lipopeptide substrates for SpsB, the Staphylococcus aureus type I signal peptidase: design, conformation and conversion to alpha-ketoamide inhibitors (2003), Eur. J. Med. Chem., 38, 351-356.
[Nilsson 2002] Nilsson, IM.; Johnson, A.E.; von Heijne, Gunnar Cleavage of a tail-anchored protein by signal peptidase (2002), FEBS Lett., 516, 106-108.
[Peng 2001] Peng, S.B.; Wang, L.; Moomaw, J.; Peery, R.B.; Sun, P.M.; Johnson, R.B.; Lu, J.; Treadway, P Skatrud, P.L.; Wang, Q.M.: Biochemical characterization of signal peptidase I from gram-positive Streptococcus pneumoniae (2001), J. Bacteriol., 183, 621-627.
[Ng 2003] Ng, S.Y.M.; Jarrell, K.F. Cloning and characterization of archael type I signal peptidase from Methanococcus voltae (2003), J. Bacteriol., 185, 5936-5942.
[Ichihara 1986] Ichihara, S.; Suzuki, T.; Suzuki, M.; Mizushima, S. Molecular cloning and sequencing of the sppA gene and characterization of the encoded protease IV, a signal peptide peptidase, of Escherichia coli (1986), J. Biol. Chem., 261, 9405-9411.
[Cioffi 1989] Cioffi, J.A.; Allen, K.L.; Lively, M.O.; Kemper, B. Parallel effects of signal peptide hydrophobic core modifications on co-translational translocation and post-translational cleavage by purified signal peptidase (1989), J. Biol. Chem., 264, 15052-15058.
[Engel 1998] Engel, L.S.; Hill, J.M.; Caballero, A.R.; Green, L.C.; O'Callaghan, R.J. Protease IV, a unique extracellular protease and virulence factor from Pseudomonas aeruginosa (1998), J. Biol. Chem., 273, 16792-16797.
[Bolhuis 1999] Bolhuis, A.; Matzen, A.; Hyyrylainen, H.L.; Kontinen, V.P.; Meima, R.; Chapuis, J.; Venema, G.; Bron, S.; Freudl, R.; van Dijl, J.M. Signal peptide peptidase- and ClpP-like proteins of Bacillus subtilis required for efficient translocation and processing of secretory proteins (1999), J. Biol. Chem., 274, 24585-24592.
[Carlos 2000] Carlos, J.L.; Paetzel, M.; Brubaker, G.; Karla, A.; Ashwell, C.M.; Lively, M.O.; Cao, G.; Bullinger, P.; Dalbey, R.E. The role of the membrane-spanning domain of type I signal peptidases in substrate cleavage site selection (2000), J. Biol. Chem., 275, 38813-38822.
[Sharkov 2002] Sharkov, N.A.; Cai, D. Discovery of substrate for type I signal peptidase SpsB from Staphylococcus aureus (2002), J. Biol. Chem., 277, 5796-5803.
[Paetzel 1998] Paetzel, M.; Dalbey, R.E.; Strynadka, N.C.J. Crystal structures of a bacterial signal peptidase in complex with a beta-lactam inhibitor (1998), Nature, 396, 186-190.
[Suciu 1997] Suciu, D.; Chatterjee, S.; Inouye, M. Catalytic efficiency of signal peptidase I of Escherichia coli is comparable to that of members of the serine protease family (1997), Protein Eng., 10, 1057-1060.
[Dalbey 1997] Dalbey, R.E.; Lively, M.O.; Bron,S.; Van Diijl, J.M. The chemistry and enzymology of the type I signal peptidases (1997), Protein Sci., 6, 1129-1138.
[Paetzel 1999] Paetzel, M.; Strynadka, N.C.J. Common protein architecture and binding sites in proteases utilizing a Ser/Lys dyad mechanism (1999), Protein Sci., 8, 2533-2536.
[Michaelis 2005] Michaelis, G.; Esser, K.; Tursun, B.; Stohn, J.P.; Hanson, S.; Pratje, E. Mitochondrial signal peptidases of yeast: the rhomboid peptidase Pcp1 and its substrate cytochrome c peroxidase (2005), Gene, 354, 58-63.
[Kim 2004] Kim, Y.T.; Kurita, R.; Kojima, M.; Nishii, W.; Tanokura, M.; Muramatsu, T.; Ito, H.; Takahashi, K. Identification of arginine residues important for the activity of Escherichia coli signal peptidase I (2004), Biol. Chem., 385, 381-388.
[Bardy 2005] Bardy, S.L.; Ng, S.Y.; Carnegie, D.S.; Jarrell, K.F. Site-directed mutagenesis analysis of amino acids critical for activity of the type I signal peptidase of the archaeon Methanococcus voltae (2005), J. Bacteriol., 187, 1188-1191.
[Fine 2006] Fine, A.; Irihimovitch, V.; Dahan, I.; Konrad, Z.; Eichler, J. Cloning, expression, and purification of functional Sec11a and Sec11b, type I signal peptidases of the archaeon Haloferax volcanii (2006), J. Bacteriol., 188, 1911-1919.
[Kulanthaivel 2004] Kulanthaivel, P.; Kreuzman, A.J.; Strege, M.A.; Belvo, M.D.; Smitka, T.A.; Clemens, M.; Swartling, J.R.; Minton, K.L.; Zheng, F.; Angleton, E.L.; Mullen, D.; Jungheim, L.N.; Klimkowski, V.J.; Nicas, T.I.; Thompson, R.C.; Peng, S.B. Novel lipoglycopeptides as inhibitors of bacterial signal peptidase I (2004), J. Biol. Chem., 279, 36250-36258.
[Karla 2005] Karla, A.; Lively, M.O.; Paetzel, M.; Dalbey, R. The identification of residues that control signal peptidase cleavage fidelity and substrate specificity (2005), J. Biol. Chem., 280, 6731-6741.
[Matsumi 2006] Matsumi, R.; Atomi, H.; Imanaka, T. Identification of the amino acid residues essential for proteolytic activity in an archaeal signal peptide peptidase (2006), J. Biol. Chem., 281, 10533-10539.
[Sharma 2005] Sharma, S.; Pradhan, A.; Chauhan, V.S.; Tuteja, R. Isolation and characterization of type I signal peptidase of different malaria parasites (2005), J. Biomed. Biotechnol., 2005, 301-309.
[Inoue 2005] Inoue, K.; Baldwin, A.J.; Shipman, R.L.; Matsui, K.; Theg, S.M.; Ohme-Takagi, M. Complete maturation of the plastid protein translocation channel requires a type I signal peptidase (2005), J. Cell Biol., 171, 425-430.
[Lammertyn 2004] Lammertyn, E.; Van Mellaert, L.; Meyen, E.; Lebeau, I.; De Buck, E.; Anne, J.; Geukens, N. Molecular and functional characterization of type I signal peptidase from Legionella pneumophila (2004), Microbiology, 150, 1475-1483.
[Bonnemain 2004] Bonnemain, C.; Raynaud, C.; Reglier-Poupet, H.; Duball, I.; Frehel, C.; Lety, M.A.; Berche, P.; Charbit, A. Differential roles of multiple signal peptidases in the virulence of Listeria monocytogenes (2004), Mol. Microbiol., 51, 1251-1266.
[Nahrstedt 2004] Nahrstedt, H.; Wittchen, K.; Rachman, M.A.; Meinhardt, F. Identification and functional characterization of a type I signal peptidase gene of Bacillus megaterium DSM319 (2004), Appl. Microbiol. Biotechnol., 64, 243-249.
[Musial-Siwek 2008a] Musial-Siwek, M.; Kendall, D.A.; Yeagle, P.L. Solution NMR of signal peptidase, a membrane protein (2008), Biochim. Biophys. Acta, 1778, 937-944.
[Buzder-Lantos 2009] Buzder-Lantos, P.; Bockstael, K.; Anne, J.; Herdewijn, P. Substrate based peptide aldehyde inhibits bacterial type I signal peptidase (2009), Bioorg. Med. Chem. Lett., 19, 2880-2883.
[Musial-Siwek 2008b] Musial-Siwek, M.; Yeagle, P.L.; Kendall, D.A. A small subset of signal peptidase residues are perturbed by signal peptide binding (2008), Chem. Biol. Drug Des., 72, 140-146.
[Shipman 2009] Shipman, R.L.; Inoue, K. Suborganellar localization of plastidic type I signal peptidase 1 depends on chloroplast development (2009), FEBS Lett., 583, 938-942.
[Pene 2009] Pene, V.; Hernandez, C.; Vauloup-Fellous, C.; Garaud-Aunis, J.; Rosenberg, A.R. Sequential processing of hepatitis C virus core protein by host cell signal peptidase and signal peptide peptidase: a reassessment (2009), J. Viral Hepat., 16, 705-715.
[Kaderbhai 2008] Kaderbhai, N.N.; Harding, V.; Kaderbhai, M.A. Signal peptidase I-mediated processing of an engineered mammalian cytochrome b(5) precursor is an exocytoplasmic post-translocational event in Escherichia coli (2008), Mol. Membr. Biol., 25, 388-399.
[Luo 2009] Luo, C.; Roussel, P.; Dreier, J.; Page, M.G.; Paetzel, M. Crystallographic analysis of bacterial signal peptidase in ternary complex with arylomycin A2 and a beta-sultam inhibitor (2009), Biochemistry, 48, 8976-8984.
[Harris 2009] Harris, D.A.; Powers, M.E.; Romesberg, F.E. Synthesis and biological evaluation of penem inhibitors of bacterial signal peptidase (2009), Bioorg. Med. Chem. Lett., 19, 3787-3790.
[Taheri 2010] Taheri, T.; Salmanian, A.H.; Gholami, E.; Doustdari, F.; Zahedifard, F.; Rafati, S. Leishmania major: Disruption of signal peptidase type I and its consequences on survival, growth and infectivity (2010), Exp. Parasitol., 126, 135-145.
[Rao 2009] Rao, S.; Bockstael, K.; Nath, S.; Engelborghs, Y.; Anne, J.; Geukens, N. Enzymatic investigation of the Staphylococcus aureus type I signal peptidase SpsB - implications for the search for novel antibiotics (2009), FEBS J., 276, 3222-3234.
[Bockstael 2009a] Bockstael, K.; Geukens, N.; Rao, C.V.; Herdewijn, P.; Anne, J.; Van Aerschot, A. An easy and fast method for the evaluation of Staphylococcus epidermidis type I signal peptidase inhibitors (2009), J. Microbiol. Methods, 78, 231-237.
[Bockstael 2009b] Bockstael, K.; Geukens, N.; Van Mellaert, L.; Herdewijn, P.; Anne, J.; Van Aerschot, A. Evaluation of the type I signal peptidase as antibacterial target for biofilm-associated infections of Staphylococcus epidermidis (2009), Microbiology, 155, 3719-3729.
[Shipman-Roston 2010] Shipman-Roston, R.L.; Ruppel, N.J.; Damoc, C.; Phinney, B.S.; Inoue, K. The significance of protein maturation by plastidic type I signal peptidase 1 for thylakoid development in Arabidopsis chloroplasts (2010), Plant Physiol., 152, 1297-1308.
[Crauste 2011] Crauste, C.; Froeyen, M.; Anne, J.; Herdewijn, P. Asymmetric synthesis of new beta-lactam lipopeptides as bacterial signal peptidase I inhibitors (2011), Eur. J. Org. Chem., 2011, 3437-3449.
[Powers 2011] Powers, M.E.; Smith, P.A.; Roberts, T.C.; Fowler, B.J.; King, C.C.; Trauger, S.A.; Siuzdak, G.; Romesberg, F.E. Type I signal peptidase and protein secretion in Staphylococcus epidermidis (2011), J. Bacteriol., 193, 340-348.
[Byun 2010] Byun, H.; Halani, N.; Mertz, J.A.; Ali, A.F.; Lozano, M.M.; Dudley, J.P. Retroviral Rem protein requires processing by signal peptidase and retrotranslocation for nuclear function (2010), Proc. Natl. Acad. Sci. USA, 107, 12287-12292.
[De Bona 2011] De Bona, P.; Deshmukh, L.; Gorbatyuk, V.; Vinogradova, O.; Kendall, D.A. Structural studies of a signal peptide in complex with signal peptidase I cytoplasmic domain: The stabilizing effect of membrane-mimetics on the acquired fold (2011), Proteins, 80, 807-817.
[Ting 2015] Ting, Y.; Batot, G.; Baker, E.; Young, P. Expression, purification and crystallization of a membrane-associated, catalytically active type I signal peptidase from Staphylococcus aureus (2015), Acta Crystallogr. Sect. F, 71, 61-65.
[Smith 2012] Smith, P.A.; Romesberg, F.E. Mechanism of action of the arylomycin antibiotics and effects of signal peptidase I inhibition (2012), Antimicrob. Agents Chemother., 56, 5054-5060.
[Zhang 2014] Zhang, W.; Xia, Y. ER type I signal peptidase subunit (LmSPC1) is essential for the survival of Locusta migratoria manilensis and affects moulting, feeding, reproduction and embryonic development (2014), Insect Mol. Biol., 23, 269-285.
[Ollinger 2012] Ollinger, J.; OMalley, T.; Ahn, J.; Odingo, J.; Parish, T. Inhibition of the sole type I signal peptidase of Mycobacterium tuberculosis is bactericidal under replicating and nonreplicating conditions (2012), J. Bacteriol., 194, 2614-2619.
[Waite 2012] Waite, R.D.; Rose, R.S.; Rangarajan, M.; Aduse-Opoku, J.; Hashim, A.; Curtis, M.A. Pseudomonas aeruginosa possesses two putative type I signal peptidases, LepB and PA1303, each with distinct roles in physiology and virulence (2012), J. Bacteriol., 194, 4521-4536.
[Renier 2015] Renier, S.; Chafsey, I.; Chambon, C.; Caccia, N.; Charbit, A.; HÃebraud, M.; Desvaux, M. Contribution of the multiple Type I signal peptidases to the secretome of Listeria monocytogenes: Deciphering their specificity for secreted exoproteins by exoproteomic analysis (2015), J. Proteomics, 117, 95-105.
[Midorikawa 2014] Midorikawa, T.; Endow, J.K.; Dufour, J.; Zhu, J.; Inoue, K. Plastidic type I signal peptidase 1 is a redox-dependent thylakoidal processing peptidase (2014), Plant J., 80, 592-603.
[Bhanu 2014] Bhanu, M.; Kendall, D. Fluorescence spectroscopy of soluble E. coli SPase I DELTA2-75 reveals conformational changes in response to ligand binding (2014), Proteins, 82, 596-606.
[Yeh 2018] Yeh, C.H.; Walsh, S.I.; Craney, A.; Tabor, M.G.; Voica, A.F.; Adhikary, R.; Morris, S.E.; Romesberg, F.E. Optimization of a beta-lactam scaffold for antibacterial activity via the inhibition of bacterial type I signal peptidase (2018), ACS Med. Chem. Lett., 9, 376-380 .
[Steed 2015] Steed, D.B.; Liu, J.; Wasbrough, E.; Miller, L.; Halasohoris, S.; Miller, J.; Somerville, B.; Hershfield, J.R.; Romesberg, F.E. Origins of Yersinia pestis sensitivity to the arylomycin antibiotics and the inhibition of type I signal peptidase (2015), Antimicrob. Agents Chemother., 59, 3887-3898 .
[Zalucki 2017] Zalucki, Y.M.; Jennings, M.P. Signal peptidase I processed secretory signal sequences selection for and against specific amino acids at the second position of mature protein (2017), Biochem. Biophys. Res. Commun., 483, 972-977 .
[Musik 2019] Musik, J.E.; Zalucki, Y.M.; Day, C.J.; Jennings, M.P. Efficient function of signal peptidase 1 of Escherichia coli is partly determined by residues in the mature N-terminus of exported proteins (2019), Biochim. Biophys. Acta, 1861, 1018-1022 .
[Walsh 2016] Walsh, S.I.; Craney, A.; Romesberg, F.E. Not just an antibiotic target exploring the role of type I signal peptidase in bacterial virulence (2016), Bioorg. Med. Chem., 24, 6370-6378 .
[Bochtler 2018] Bochtler, M.; Mizgalska, D.; Veillard, F.; Nowak, M.L.; Houston, J.; Veith, P.; Reynolds, E.C.; Potempa, J. The Bacteroidetes Q-rule pyroglutamate in signal peptidase I substrates (2018), Front. Microbiol., 9, 230 .
[Endow 2015] Endow, J.K.; Singhal, R.; Fernandez, D.E.; Inoue, K. Chaperone-assisted post-translational transport of plastidic type I signal peptidase 1 (2015), J. Biol. Chem., 290, 28778-28791 .
[Hazenbos 2017] Hazenbos, W.L.; Skippington, E.; Tan, M.W. Staphylococcus aureus type I signal peptidase essential or not essential, thats the question (2017), Microb. Cell, 4, 108-111 .
[Aynapudi 2017] Aynapudi, J.; El-Rami, F.; Ge, X.; Stone, V.; Zhu, B.; Kitten, T.; Xu, P. Involvement of signal peptidase I in Streptococcus sanguinis biofilm formation (2017), Microbiology, 163, 1306-1318 .